An enzyme

The enzyme described above: Deleted entry
EC 2.5.1.99
Class: Transferases > Transferring alkyl or aryl groups, other than methyl groups > Transferring alkyl or aryl groups, other than methyl groups (only sub-subclass identified to date)

Comment
  Deleted entry: all-trans-phytoene synthase. The activity was an artifact caused by photoisomerization of the product of EC 2.5.1.32, 15-cis-phytoene synthase.

History
  EC 2.5.1.99 created 2012, deleted 2018
